Organism: Actinobacillus succinogenes (strain ATCC 55618 / DSM 22257 / CCUG 43843 / 130Z)

Sub-pathway: XMP from xanthine
Step 1 of 1: Xanthine-guanine phosphoribosyltransferase, gene gpt (Asuc_0179), UniProt A6VKR2, EC 2.4.2.-, 2.4.2.22
  guanine + 5-phospho-alpha-D-ribose 1-diphosphate => GMP + diphosphate [RHEA:25424]
  xanthine + 5-phospho-alpha-D-ribose 1-diphosphate => XMP + diphosphate [RHEA:10800]
  hypoxanthine + 5-phospho-alpha-D-ribose 1-diphosphate => IMP + diphosphate [RHEA:17973]
  Cofactors: Mg(2+)
  Location: Cell inner membrane; Peripheral membrane protein
  Evidence for the pathway: by sequence model

Pathway: XMP biosynthesis via salvage pathway (purine metabolism) in Actinobacillus succinogenes (strain ATCC 55618 / DSM 22257 / CCUG 43843 / 130Z).
